# MOCO_RNA_motif regulon

Organism: Pseudoalteromonas atlantica T6c
Source: RegPrecise 3
Regulator type: RNA regulatory element
Size: 8 genes in 1 operons
Method: comparative genomics reconstruction; positions are relative to the first gene's start codon

Regulated operons:
- moaA-mobB-moaB-moaC-moaD-moaE-modA-modB. Element: ACAGGTGGTTTAACT... at -177 (score 71.2). Genes: moaA (Patl_2160): Molybdenum cofactor biosynthesis protein MoaA; mobB (Patl_2159): Molybdopterin-guanine dinucleotide biosynthesis protein MobB; moaB (Patl_2158): Molybdenum cofactor biosynthesis protein MoaB; moaC (Patl_2157): Molybdenum cofactor biosynthesis protein MoaC; moaD (Patl_2156): Molybdenum cofactor biosynthesis protein MoaD; moaE (Patl_2155): Molybdenum cofactor biosynthesis protein MoaE; modA (Patl_2154): Molybdenum ABC transporter, periplasmic molybdenum-binding protein ModA (TC 3.A.1.8.1); modB (Patl_2153): Molybdenum transport system permease protein ModB (TC 3.A.1.8.1).

Biological process: Molybdenum homeostasis; Molybdopterin biosynthesis
Effector: Molybdenum
Regulator family: RF01055
Regulog: MOCO_RNA_motif - Alteromonadales
